tRNA (cytidine(56)-2'-O)-methyltransferase
Rhea reaction RHEA:42968

Enzyme classification: EC 2.1.1.206, tRNA (cytidine(56)-2'-O)-methyltransferase
Equation: cytidine(56) in tRNA + S-adenosyl-L-methionine = 2'-O-methylcytidine(56) in tRNA + S-adenosyl-L-homocysteine + H(+)
Left side:
- cytidine(56) in tRNA: GENERIC:10309; reactive part CMP residue (CHEBI:82748, position 56)
- S-adenosyl-L-methionine [S-adenosyl-L-methionine zwitterion]: CHEBI:59789; formula C15H23N6O5S, charge 1; SMILES C[S+](CC[C@H]([NH3+])C(=O)[O-])C[C@H]1O[C@@H](n2cnc3c(N)ncnc32)[C@H](O)[C@@H]1O
Right side:
- 2'-O-methylcytidine(56) in tRNA: GENERIC:10308; reactive part 2'-O-methylcytidine 5'-phosphate residue (CHEBI:74495, position 56)
- S-adenosyl-L-homocysteine [S-adenosyl-L-homocysteine zwitterion]: CHEBI:57856; formula C14H20N6O5S, charge 0; SMILES Nc1ncnc2c1ncn2[C@@H]1O[C@H](CSCC[C@H]([NH3+])C(=O)[O-])[C@@H](O)[C@H]1O
- H(+) [hydron]: CHEBI:15378; formula H, charge 1; SMILES [H+]
Reaction SMILES (left to right): *O[C@H]1[C@@H](O)[C@H](N2C=CC(N)=NC2=O)O[C@@H]1COP(*)(=O)[O-].C[S+](CC[C@H]([NH3+])C(=O)[O-])C[C@H]1O[C@@H](N2C=NC3=C2N=CN=C3N)[C@H](O)[C@@H]1O>>*O[C@H]1[C@@H](OC)[C@H](N2C=CC(N)=NC2=O)O[C@@H]1COP(*)(=O)[O-].NC1=NC=NC2=C1N=CN2[C@@H]1O[C@H](CSCC[C@H]([NH3+])C(=O)[O-])[C@@H](O)[C@H]1O.[H+]
Status: approved, chemically balanced.
Gene Ontology function: GO:0106059 tRNA (cytidine(56)-2'-O-ribose)-methyltransferase activity
Cross-references: MetaCyc RXN-11869
Specific form of: a ribonucleotide in RNA + S-adenosyl-L-methionine = a 2'-O-methylribonucleotide in RNA + S-adenosyl-L-homocysteine + H(+) (RHEA:58956)

Enzymes curated in Swiss-Prot (45 proteins, 45 organisms):
- Pyrococcus abyssi (strain GE5 / Orsay): PYRAB15770, tRNA (cytidine(56)-2'-O)-methyltransferase (Q9UYD1; experimental; PMID:15987815)
- Pyrococcus horikoshii (strain ATCC 700860 / DSM 12428 / JCM 9974 / NBRC 100139 / OT-3): PH0461, tRNA (cytidine(56)-2'-O)-methyltransferase (O58214; experimental; PMID:18068186)
- Aeropyrum pernix (strain ATCC 700893 / DSM 11879 / JCM 9820 / NBRC 100138 / K1): APE_2006.1, tRNA (cytidine(56)-2'-O)-methyltransferase (Q9YAD3; by sequence model)
- Archaeoglobus fulgidus (strain ATCC 49558 / DSM 4304 / JCM 9628 / NBRC 100126 / VC-16): AF_0751, tRNA (cytidine(56)-2'-O)-methyltransferase (O29507)
- Cenarchaeum symbiosum (strain A): CENSYa_1737, tRNA (cytidine(56)-2'-O)-methyltransferase (A0RYD1; by sequence model)
- Haloarcula marismortui (strain ATCC 43049 / DSM 3752 / JCM 8966 / VKM B-1809) (Halobacterium marismortui): rrnAC0857, tRNA (cytidine(56)-2'-O)-methyltransferase (Q5V3R4; by sequence model)
- Halobacterium salinarum (strain ATCC 29341 / DSM 671 / R1): OE_2117F, tRNA (cytidine(56)-2'-O)-methyltransferase (B0R434; by sequence model)
- Halobacterium salinarum (strain ATCC 700922 / JCM 11081 / NRC-1) (Halobacterium halobium): VNG_0755C, tRNA (cytidine(56)-2'-O)-methyltransferase (Q9HRC8; by sequence model)
- Haloquadratum walsbyi (strain DSM 16790 / HBSQ001): HQ_2492A, tRNA (cytidine(56)-2'-O)-methyltransferase (Q18HD7; by sequence model)
- Hyperthermus butylicus (strain DSM 5456 / JCM 9403 / PLM1-5): Hbut_1137, tRNA (cytidine(56)-2'-O)-methyltransferase (A2BLW3; by sequence model)
- Ignicoccus hospitalis (strain KIN4/I / DSM 18386 / JCM 14125): Igni_1123, tRNA (cytidine(56)-2'-O)-methyltransferase (A8ABJ8; by sequence model)
- Metallosphaera sedula (strain ATCC 51363 / DSM 5348 / JCM 9185 / NBRC 15509 / TH2): Msed_2278, tRNA (cytidine(56)-2'-O)-methyltransferase (A4YJ14; by sequence model)
- Methanobrevibacter smithii (strain ATCC 35061 / DSM 861 / OCM 144 / PS): Msm_0932, tRNA (cytidine(56)-2'-O)-methyltransferase (A5ULQ9; by sequence model)
- Methanocaldococcus jannaschii (strain ATCC 43067 / DSM 2661 / JAL-1 / JCM 10045 / NBRC 100440) (Methanococcus jannaschii): MJ1385, tRNA (cytidine(56)-2'-O)-methyltransferase (Q58780; by sequence model)
- Methanocella arvoryzae (strain DSM 22066 / NBRC 105507 / MRE50): UNCMA_29220, tRNA (cytidine(56)-2'-O)-methyltransferase (Q0W8P0; by sequence model)
- Methanococcoides burtonii (strain DSM 6242 / NBRC 107633 / OCM 468 / ACE-M): Mbur_0256, tRNA (cytidine(56)-2'-O)-methyltransferase (Q12Z63; by sequence model)
- Methanococcus aeolicus (strain ATCC BAA-1280 / DSM 17508 / OCM 812 / Nankai-3): Maeo_1410, tRNA (cytidine(56)-2'-O)-methyltransferase (A6UWW4; by sequence model)
- Methanococcus maripaludis (strain C5 / ATCC BAA-1333): MmarC5_0153, tRNA (cytidine(56)-2'-O)-methyltransferase (A4FW99; by sequence model)
- Methanococcus maripaludis (strain C6 / ATCC BAA-1332): MmarC6_1248, tRNA (cytidine(56)-2'-O)-methyltransferase (A9A9N8; by sequence model)
- Methanococcus maripaludis (strain C7 / ATCC BAA-1331): MmarC7_0670, tRNA (cytidine(56)-2'-O)-methyltransferase (A6VH11; by sequence model)
- Methanococcus maripaludis (strain DSM 14266 / JCM 13030 / NBRC 101832 / S2 / LL): MMP1425, tRNA (cytidine(56)-2'-O)-methyltransferase (Q6LXC7; by sequence model)
- Methanococcus vannielii (strain ATCC 35089 / DSM 1224 / JCM 13029 / OCM 148 / SB): Mevan_0736, tRNA (cytidine(56)-2'-O)-methyltransferase (A6UQ70; by sequence model)
- Methanocorpusculum labreanum (strain ATCC 43576 / DSM 4855 / Z): Mlab_0456, tRNA (cytidine(56)-2'-O)-methyltransferase (A2SQM4; by sequence model)
- Methanoculleus marisnigri (strain ATCC 35101 / DSM 1498 / JR1): Memar_1522, tRNA (cytidine(56)-2'-O)-methyltransferase (A3CVQ1; by sequence model)
- Methanopyrus kandleri (strain AV19 / DSM 6324 / JCM 9639 / NBRC 100938): MK0803, tRNA (cytidine(56)-2'-O)-methyltransferase (Q8TX72; by sequence model)
- Methanoregula boonei (strain DSM 21154 / JCM 14090 / 6A8): Mboo_1277, tRNA (cytidine(56)-2'-O)-methyltransferase (A7I7T4; by sequence model)
- Methanosarcina acetivorans (strain ATCC 35395 / DSM 2834 / JCM 12185 / C2A): MA_3241, tRNA (cytidine(56)-2'-O)-methyltransferase (Q8TL02; by sequence model)
- Methanosarcina barkeri (strain Fusaro / DSM 804): Mbar_A3187, tRNA (cytidine(56)-2'-O)-methyltransferase (Q466X1; by sequence model)
- Methanosarcina mazei (strain ATCC BAA-159 / DSM 3647 / Goe1 / Go1 / JCM 11833 / OCM 88) (Methanosarcina frisia): MM_0086, tRNA (cytidine(56)-2'-O)-methyltransferase (Q8Q0Q0; by sequence model)
- Methanosphaera stadtmanae (strain ATCC 43021 / DSM 3091 / JCM 11832 / MCB-3): Msp_1167, tRNA (cytidine(56)-2'-O)-methyltransferase (Q2NF55; by sequence model)
- Methanospirillum hungatei JF-1 (strain ATCC 27890 / DSM 864 / NBRC 100397 / JF-1): Mhun_2799, tRNA (cytidine(56)-2'-O)-methyltransferase (Q2FT21; by sequence model)
- Methanothermobacter thermautotrophicus (strain ATCC 29096 / DSM 1053 / JCM 10044 / NBRC 100330 / Delta H) (Methanobacterium thermoautotrophicum): MTH_1113, tRNA (cytidine(56)-2'-O)-methyltransferase (O27185; by sequence model)
- Methanothrix thermoacetophila (strain DSM 6194 / JCM 14653 / NBRC 101360 / PT) (Methanosaeta thermophila): Mthe_1667, tRNA (cytidine(56)-2'-O)-methyltransferase (A0B9Q9; by sequence model)
- Natronomonas pharaonis (strain ATCC 35678 / DSM 2160 / CIP 103997 / JCM 8858 / NBRC 14720 / NCIMB 2260 / Gabara) (Halobacterium pharaonis): NP_4110A, tRNA (cytidine(56)-2'-O)-methyltransferase (Q3IP06; by sequence model)
- Nitrosopumilus maritimus (strain SCM1): Nmar_1606, tRNA (cytidine(56)-2'-O)-methyltransferase (A9A624; by sequence model)
- Picrophilus torridus (strain ATCC 700027 / DSM 9790 / JCM 10055 / NBRC 100828 / KAW 2/3): PTO0696, tRNA (cytidine(56)-2'-O)-methyltransferase (Q6L171)
- Pyrococcus furiosus (strain ATCC 43587 / DSM 3638 / JCM 8422 / Vc1): PF0461, tRNA (cytidine(56)-2'-O)-methyltransferase (Q8U3K5; by sequence model)
- Saccharolobus solfataricus (strain ATCC 35092 / DSM 1617 / JCM 11322 / P2) (Sulfolobus solfataricus): SSO0267, tRNA (cytidine(56)-2'-O)-methyltransferase (Q980M4; by sequence model)
- Staphylothermus marinus (strain ATCC 43588 / DSM 3639 / JCM 9404 / F1): Smar_0917, tRNA (cytidine(56)-2'-O)-methyltransferase (A3DN06; by sequence model)
- Sulfolobus acidocaldarius (strain ATCC 33909 / DSM 639 / JCM 8929 / NBRC 15157 / NCIMB 11770): Saci_0653, tRNA (cytidine(56)-2'-O)-methyltransferase (Q877H6)
- Sulfurisphaera tokodaii (strain DSM 16993 / JCM 10545 / NBRC 100140 / 7) (Sulfolobus tokodaii): STK_03330, tRNA (cytidine(56)-2'-O)-methyltransferase (Q975T9; by sequence model)
- Thermococcus kodakarensis (strain ATCC BAA-918 / JCM 12380 / KOD1) (Pyrococcus kodakaraensis (strain KOD1)): TK0060, tRNA (cytidine(56)-2'-O)-methyltransferase (Q5JEG5; by sequence model)
- Thermofilum pendens (strain DSM 2475 / Hrk 5): Tpen_0709, tRNA (cytidine(56)-2'-O)-methyltransferase (A1RY31; by sequence model)
- Thermoplasma acidophilum (strain ATCC 25905 / DSM 1728 / JCM 9062 / NBRC 15155 / AMRC-C165): Ta0931, tRNA (cytidine(56)-2'-O)-methyltransferase (Q9HJN6)
- Thermoplasma volcanium (strain ATCC 51530 / DSM 4299 / JCM 9571 / NBRC 15438 / GSS1): TV1097, tRNA (cytidine(56)-2'-O)-methyltransferase (Q979R3)

Literature: PMID:18068186, PMID:15987815
